Ligand: E9QB01
Organism: Mus musculus

Receptors in cell-cell communication lists:
1. A0A1W2P731: listed by OmniPath ligrecextra; PMID 32196115
2. B7ZCD3: listed by OmniPath ligrecextra; PMID 10611478, 8509458
3. E9QK53: listed by OmniPath ligrecextra; PMID 12121226
4. Fgfr1 (Fibroblast growth factor receptor 1): listed by OmniPath ligrecextra; stimulation; PMID 12121226, 12791257, 18593816
5. G5E843: listed by OmniPath ligrecextra; stimulation; PMID 16226035
6. Gfra1 (GDNF family receptor alpha-1): listed by OmniPath ligrecextra; PMID 12837245
7. Ncam2 (Neural cell adhesion molecule 2): listed by OmniPath ligrecextra
8. Ptpra (Receptor-type tyrosine-protein phosphatase alpha): listed by OmniPath ligrecextra; PMID 32196115
9. Robo3 (Roundabout homolog 3): listed by OmniPath ligrecextra; stimulation; PMID 16226035